Organism: Homo sapiens
Source: CellChatDB complex, pathway

Members (4):
1. AXL, GAS6, MERTK, TYRO3

Category: GAS